Curated chemical-gene interactions, Comparative Toxicogenomics Database
Organism: Macaca mulatta

Interactions in context:
- [RS194B co-treated with the compound] affects the reaction [Sarin results in decreased activity of ACHE protein] (PMID 28693885)
- [RS194B co-treated with the compound] affects the reaction [Sarin results in decreased activity of BCHE protein] (PMID 28693885)

Compound: Atropine (MeSH D001285)
